1,2-Dihydrophthalic acid (cpd14934) in ModelSEED biochemistry

formula C8H6O4, charge -2, mass 166.0; SMILES [O-]C(O)=c1ccccc1=C([O-])O; InChIKey QUEKASJPSCGWPY-UHFFFAOYSA-L

Synonyms: Cyclohexa-3,5-diene-1,2-dicarboxylate

KEGG C16215

Consumed in:
- 1,2-Dihydrophthalic acid => 3-[6-(Carboxymethylene)cyclohexa-2,4-dien-1-ylidene]-2-oxopropanate (rxn07504)
- NAD + 1,2-Dihydrophthalic acid => NADH + H+ + Phthalate (rxn07517, EC 1.3.1.19)